MIBiG BGC0001261: AM-toxin

Organism: Alternaria alternata (NCBI taxon 5599)
Biosynthetic class: NRPS, Type I
Locus: AF184074.1
Annotation: completeness unknown, quality questionable.

Compounds
- AM-toxin: C22H29N3O6, 431.2056 Da; SMILES CC1C(=O)OC(C(=O)NC(C(=O)NC(=C)C(=O)N1)CCC2=CC=C(C=C2)OC)C(C)C; database ids pubchem:174610

Genes, in cluster order
- AMT (AAF01762.1; 4360 aa, + strand): AM-toxin synthetase. predicted role: biosynthetic; domain order AMP-binding - PCP - Condensation_DCL - AMP-binding - PCP - Condensation_DCL - AMP-binding - PCP - Condensation_DCL - PP-binding - Condensation_DCL

References: PMID 10875335